Signed pathway graph from Reactome. Organism: Homo sapiens.

- 2-Oxoglutarate activates or gives rise to (+) Ethanal; CO2; Methanal; Succinate
- O2 activates or gives rise to (+) Ethanal; CO2; Methanal; Succinate
- ALKBH2 activates or gives rise to (+) Succinate
- Fe++ activates or gives rise to (+) Succinate

Genes (1): ALKBH2

Pathway: ABH2 mediated Reversal of Alkylation Damage